Organism: Saccharopolyspora erythraea (strain ATCC 11635 / DSM 40517 / JCM 4748 / NBRC 13426 / NCIMB 8594 / NRRL 2338)

Sub-pathway: sn-glycerol 3-phosphate from glycerol
Step 1 of 1: Glycerol kinase, gene glpK (SACE_6518), UniProt A4FNR2, EC 2.7.1.30
  glycerol + ATP = sn-glycerol 3-phosphate + ADP + H(+) [RHEA:21644]
  Regulation: Inhibited by fructose 1,6-bisphosphate (FBP).
  Evidence for the pathway: by sequence model

Pathway: glycerol degradation via glycerol kinase pathway (polyol metabolism) in Saccharopolyspora erythraea (strain ATCC 11635 / DSM 40517 / JCM 4748 / NBRC 13426 / NCIMB 8594 / NRRL 2338).
